One subsystem of Scott2024 - Genome-scale metabolic model of Clostridium luticellarii (BioModels MODEL2411260001), a genome-scale metabolic model of Clostridium luticellarii: 4 reactions and 4 genes.
The model assigns no subsystems; reactions are grouped by the KEGG pathway of their KEGG reaction, so a group may be only a fragment of its pathway.

- Glyceraldehyde 3-phosphate + H+ + Pyruvate => CO2 + 1-deoxy-D-xylulose 5-phosphate in the cytosol. 1-deoxy-D-xylulose 5-phosphate synthase (EC 2.2.1.7), encoded by CLJU_RS05470 [PRR86538.1]. Rhea 12605, 12607; KEGG R05636; MetaNetX MNXR97831.
- 4-Methyl-5-(2-hydroxyethyl)-thiazole + ATP => 4-Methyl-5-(2-phosphoethyl)-thiazole + ADP + H+ in the cytosol. Hydroxyethylthiazole kinase (EC 2.7.1.50), encoded by CLJU_RS16290 [PRR82046.1]. Rhea 24213, 24215; KEGG R04448; MetaNetX MNXR100611.
- 2-Methyl-4-amino-5-hydroxymethylpyrimidine diphosphate + 4-Methyl-5-(2-phosphoethyl)-thiazole + H+ => Diphosphate + Thiamin monophosphate in the cytosol. Thiamine-phosphate diphosphorylase (EC 2.5.1.3), encoded by CLJU_RS06600 [PRR83495.1] or CLJU_RS16295 [PRR82047.1]. Rhea 22328, 22329; KEGG R03223; MetaNetX MNXR104908.
- ATP + Thiamin monophosphate => ADP + Thiamine diphosphate in the cytosol. Thiamine-phosphate kinase (EC 2.7.4.16), no gene assigned. Rhea 15913, 15916; KEGG R00617; MetaNetX MNXR104907.

Subsystem: Thiamine metabolism